A KEGG ortholog group

Functional classification:
  KEGG Orthology (KO) > Brite Hierarchies > Protein families: genetic information processing > Transcription factors
  Transcription factors > Eukaryotic type > Helix-turn-helix > Homeo domain ANTP: NKL

The ortholog described above: T-cell leukemia homeobox protein 2
KEGG ortholog K15606
Symbol: TLX2, HOX11L1

Genes in model organisms:
  Homo sapiens (human): TLX2
  Mus musculus (house mouse): Tlx2
  Rattus norvegicus (rat): Tlx2
  Danio rerio (zebrafish): tlx2

References:
  Kennedy MA et al. HOX11, a homeobox-containing T-cell oncogene on human chromosome 10q24. Proc Natl Acad Sci U S A 88:8900-4 (1991) PMID:1681546
  Aoki T et al. Ncx (Enx, Hox11L.1) is required for neuronal cell death in enteric ganglia of mice. J Pediatr Surg 42:1081-8 (2007) PMID:17560225
